Pathway figure: Wnts exert both pre- and post-synaptic effects
Paper: Synaptic Wnt signaling—a contributor to major psychiatric disorders?. Nathan D. Okerlund, et al. J Neurodev Disord. 2011 Jun;3(2):162-174. PMC3180925, Fig. 2
Candidate Homo sapiens genes, from OCR of the figure and alias matching: FZD7, FZD1, DVL3, FZD9, FZD6, FZD10, FZD8, FZD4, FZD3, FZD2, ROR2, APC, DVL1, MAPK10, MAPK9, DVL2, ROR1, FZD5, MAPK8, CDH2

Caption: Wnts exert both pre- and post-synaptic effects. Presynaptic Wnt signaling through Wnt3 and Wnt7 acts through a Dvl pathway to stabilize microtubules and also influences presynaptic clustering of acetylcholine receptors (AChRs) through an APC-mediated mechanism (upper left). Presynaptic β-catenin is also involved in synapse formation and maintenance through cell–cell adhesion mechanisms, though a relationship between this and Wnt signaling remains speculative. Wnt5a-activated signaling through the Ror kinase is also thought to contribute to an increase in presynaptic sites through a mechanism that has not yet been determined (upper right). Postsynaptic Wnt signaling driven by Wnt5a probably acts through a Dvl/Rac/JNK pathway to regulate the actin cytoskeleton (lower right). Application of Wnt3a, Wnt 7a, or Wnt7b is sufficient to induce β-catenin translocation to the nucleus and may well also influence synapses (not shown). As in the presynaptic terminal, β-catenin is present in the postsynaptic density of excitatory synapses where it is involved in cell–cell adhesion. Also not shown is a highly divergent postsynaptic pathway established at the Drosophila neuromuscular junction involving cleavage and translocation of Fzd receptors to the nucleus; there is evidence that a mechanistically similar pathway operates at some vertebrate synapses
